Gene expression patterns of neuronal cells reveal the pathogenesis of autism
The gene expression patterns of neuronal cells reveal the pathogenesis of autism. Mao Ding, et al. Am J Transl Res. 2021;13(8):8977-8987. PMC8430060, F5

Signaling pathways by regulator-mediated genes involved in disease. The purple arrow represents the regulator, the blue circle stands for the gene, and the orange square symbolizes the participation pathway.

Automatic matches of the figure's words to Homo sapiens gene names (unchecked): EGFR, TERC, IL6, HLA-G, VEGFA, MME
